Pathway figure: Schematic mechanism of hypomagnesemia-mediated overproduction of methylglyoxal leading to neurotoxicity
Paper: Interaction between magnesium and methylglyoxal in diabetic polyneuropathy and neuronal models. Alexander Strom, et al. Mol Metab. 2021 Jan;43:101114. PMC7704399, F3

Caption: Schematic mechanism of hypomagnesemia-mediated overproduction of methylglyoxal leading to neurotoxicity. Hyperglycemia results in an increased glucose influx, which is metabolized in mitochondria (Krebs cycle) or alternatively through the PPP. Several enzymes involved in glucose metabolism require magnesium for catabolic activity (marked purple). Hypomagnesemia (Mg2+↓) leads to reduced glucose metabolism in mitochondria and pentose phosphate pathway (PPP), increased levels of glyceraldehyde-3-phosphate (GA3P), and consequently dihydroxyacetone phosphate (DHAP). This results in increased formation of methylglyoxal from DHAP by methylglyoxal synthase (irreversible reaction). The accumulation of methylglyoxal leads to an increased level of detrimental methylglyoxal-mediated protein/DNA modifications and neurotoxicity. Abbreviations: CEL, N(epsilon)-(1-carboxyethyl)lysine; GLO1, glyoxalase 1; GLO2, glyoxalase 2; GLUT, glucose transporter; KGDH, α-ketoglutarate dehydrogenase; MG-H1, methylglyoxal 5-hydro-5-methylimidazolone; PDH, pyruvate dehydrogenase; PK, pyruvate kinase; TK, transketolase.
